Sorbitol Drug Metabolism Action Pathway (PW145493)

Organism: Homo sapiens
Category: Drug Action

Compounds and other labels in the diagram
Sorbitol